Compound: CoA (part 1 of 3)
KEGG compound C00010
Also called: Coenzyme A; CoA-SH

Properties:
- Formula: C21H36N7O16P3S
- Exact mass: 767.1152
- Mol weight: 767.54

Reactions:
- NAD+ + 2 CoA <=> CoA-disulfide + NADH + H+ (R00091)
- ATP + Dephospho-CoA <=> ADP + CoA (R00130, EC 2.7.1.24)
- Pyruvate + CoA + NAD+ <=> Acetyl-CoA + CO2 + NADH + H+ (R00209, EC 1.2.1.104)
- Pyruvate + CoA + NADP+ <=> Acetyl-CoA + CO2 + NADPH + H+ (R00210, EC 1.2.1.51)
- Pyruvate + CoA + Oxygen <=> Hydrogen peroxide + Acetyl-CoA + CO2 (R00211, EC 1.2.3.6)
- Acetyl-CoA + Formate <=> CoA + Pyruvate (R00212, EC 2.3.1.54)
- Acetyl-CoA + H2O <=> CoA + Acetate (R00227, EC 3.1.2.1)
- Acetaldehyde + CoA + NAD+ <=> Acetyl-CoA + NADH + H+ (R00228, EC 1.2.1.10)
- ATP + Acetate + CoA <=> ADP + Acetyl-CoA + Orthophosphate (R00229, EC 6.2.1.13)
- Acetyl-CoA + Orthophosphate <=> CoA + Acetyl phosphate (R00230, EC 2.3.1.8)
- ATP + Acetate + CoA <=> AMP + Diphosphate + Acetyl-CoA (R00235, EC 6.2.1.1)
- Acetyl adenylate + CoA <=> AMP + Acetyl-CoA (R00236, EC 6.2.1.1)
- 2 Acetyl-CoA <=> CoA + Acetoacetyl-CoA (R00238, EC 2.3.1.16, 2.3.1.9)
- Acetyl-CoA + L-Glutamate <=> CoA + N-Acetyl-L-glutamate (R00259, EC 2.3.1.1)
- 2-Oxoglutarate + CoA + NADP+ <=> Succinyl-CoA + CO2 + NADPH + H+ (R00265)
- Acetyl-CoA + H2O + 2-Oxoglutarate <=> (R)-2-Hydroxybutane-1,2,4-tricarboxylate + CoA (R00271, EC 2.3.3.14)
- Citrate + CoA <=> Acetyl-CoA + H2O + Oxaloacetate (R00351, EC 2.3.3.1, 2.3.3.16)
- ATP + Citrate + CoA <=> ADP + Orthophosphate + Acetyl-CoA + Oxaloacetate (R00352, EC 2.3.3.8)
- Acetyl-CoA + Glycine <=> CoA + L-2-Amino-3-oxobutanoic acid (R00371, EC 2.3.1.29)
- Acyl-CoA + H2O <=> CoA + Carboxylate (R00383, EC 3.1.2.18, 3.1.2.19)
- ATP + Medium-chain fatty acid + CoA <=> AMP + Diphosphate + Medium-chain acyl-CoA (R00389, EC 6.2.1.2)
- ATP + Long-chain fatty acid + CoA <=> AMP + Diphosphate + Long-chain acyl-CoA (R00390, EC 6.2.1.3)
- Acyl-CoA + Acetyl-CoA <=> CoA + 3-Oxoacyl-CoA (R00391, EC 2.3.1.16)
- GTP + Carboxylate + CoA <=> GDP + Orthophosphate + Acyl-CoA (R00394, EC 6.2.1.10)
- Acyl-CoA + Glycine <=> CoA + N-Acylglycine (R00395, EC 2.3.1.13)
- D-Alanine + Acetyl-CoA <=> 2-Amino-4-oxopentanoic acid + CoA (R00399, EC 2.3.1.263)
- ATP + Succinate + CoA <=> ADP + Orthophosphate + Succinyl-CoA (R00405, EC 6.2.1.5)
- Succinyl-CoA + H2O <=> CoA + Succinate (R00407, EC 3.1.2.3)
- GTP + Succinate + CoA <=> GDP + Orthophosphate + Succinyl-CoA (R00432, EC 6.2.1.4)
- L-Lysine + Acetyl-CoA <=> N6-Acetyl-L-lysine + CoA (R00454, EC 2.3.1.306)
- Glyoxylate + CoA + NADP+ <=> Oxalyl-CoA + NADPH + H+ (R00468, EC 1.2.1.17)
- (S)-Malate + CoA <=> Acetyl-CoA + H2O + Glyoxylate (R00472, EC 2.3.3.9)
- Acetyl-CoA + L-Aspartate <=> CoA + N-Acetyl-L-aspartate (R00487, EC 2.3.1.17)
- Formyl-CoA + H2O <=> CoA + Formate (R00521, EC 3.1.2.10)
- Acyl-CoA + L-Glutamine <=> CoA + N-Acyl-L-glutamine (R00577, EC 2.3.1.68)
- L-Serine + Acetyl-CoA <=> O-Acetyl-L-serine + CoA (R00586, EC 2.3.1.30)
- Acetyl-CoA + Alcohol <=> CoA + Acetic ester (R00627, EC 2.3.1.84)
- 2 Benzoyl-CoA + L-Ornithine <=> 2 CoA + N2,N5-Dibenzoyl-L-ornithine (R00664, EC 2.3.1.127)
- Acetyl-CoA + L-Phenylalanine <=> CoA + N-Acetyl-L-phenylalanine (R00693, EC 2.3.1.53)
- 3-Oxopropanoate + CoA + NAD+ <=> Acetyl-CoA + CO2 + NADH + H+ (R00705, EC 1.2.1.18, 1.2.1.27)
- 3-Oxopropanoate + CoA + NADP+ <=> Acetyl-CoA + CO2 + NADPH + H+ (R00706, EC 1.2.1.18)
- ITP + Succinate + CoA <=> IDP + Orthophosphate + Succinyl-CoA (R00727, EC 6.2.1.4)
- 3-Oxopropanoate + CoA + NADP+ <=> Malonyl-CoA + NADPH + H+ (R00740, EC 1.2.1.75)
- Succinyl-CoA + Acetyl-CoA <=> CoA + 3-Oxoadipyl-CoA (R00829, EC 2.3.1.16, 2.3.1.174)
- Succinyl-CoA + Glycine <=> 5-Aminolevulinate + CoA + CO2 (R00830, EC 2.3.1.37)
- Succinyl-CoA + L-Arginine <=> CoA + N2-Succinyl-L-arginine (R00832, EC 2.3.1.109)
- sn-Glycerol 3-phosphate + Acyl-CoA <=> 1-Acyl-sn-glycerol 3-phosphate + CoA (R00851, EC 2.3.1.15)
- Propanoyl-CoA + 6 (S)-Methylmalonyl-CoA + 6 NADPH + 6 H+ <=> 6-Deoxyerythronolide B + 7 CoA + 6 CO2 + H2O + 6 NADP+ (R00918, EC 2.3.1.94)
- ATP + Propanoate + CoA <=> ADP + Orthophosphate + Propanoyl-CoA (R00920, EC 6.2.1.13)
- Propanoyl-CoA + Orthophosphate <=> Propanoyl phosphate + CoA (R00921, EC 2.3.1.222, 2.3.1.8)
- 2-Methyl-3-oxopropanoate + CoA + NAD+ <=> Propanoyl-CoA + CO2 + NADH + H+ (R00922, EC 1.2.1.27)
- ATP + Propanoate + CoA <=> AMP + Diphosphate + Propanoyl-CoA (R00925, EC 6.2.1.1, 6.2.1.17)
- Propionyladenylate + CoA <=> AMP + Propanoyl-CoA (R00926, EC 6.2.1.1, 6.2.1.17)
- Propanoyl-CoA + Acetyl-CoA <=> CoA + 2-Methylacetoacetyl-CoA (R00927, EC 2.3.1.16, 2.3.1.9)
- 2-Methylcitrate + CoA <=> Propanoyl-CoA + Oxaloacetate + H2O (R00931, EC 2.3.3.5)
- 2-Hydroxyglutarate + CoA <=> Propanoyl-CoA + H2O + Glyoxylate (R00932, EC 2.3.3.11)
- (S)-Methylmalonate semialdehyde + CoA + NAD+ <=> Propanoyl-CoA + CO2 + NADH + H+ (R00935, EC 1.2.1.27)
- ATP + Anthranilate + CoA <=> AMP + Diphosphate + Anthraniloyl-CoA (R00982, EC 6.2.1.32)
- Malonyl-CoA + Anthranilate <=> CoA + N-Malonylanthranilate (R00989, EC 2.3.1.113)
- (R)-2-Ethylmalate + CoA <=> Acetyl-CoA + H2O + 2-Oxobutanoate (R00998, EC 2.3.3.6)
- Acyl-CoA + Glycerone phosphate <=> CoA + Acylglycerone phosphate (R01013, EC 2.3.1.42)
- Acetyl-CoA + Choline <=> CoA + Acetylcholine (R01023, EC 2.3.1.6)
- ATP + Biotin + CoA <=> AMP + Diphosphate + Biotinyl-CoA (R01075, EC 6.2.1.11)
- Acetyl-CoA + L-Leucine <=> CoA + N-Acetyl-L-leucine (R01089, EC 2.3.1.66)
- CoA + Glutathione disulfide <=> CoA-glutathione + Glutathione (R01111, EC 1.8.4.3)
- Acetyl-CoA + Putrescine <=> CoA + N-Acetylputrescine (R01154, EC 2.3.1.57)
- Acetyl-CoA + L-Histidine <=> CoA + N-Acetyl-L-histidine (R01160, EC 2.3.1.33)
- Butanal + CoA + NAD+ <=> Butanoyl-CoA + NADH + H+ (R01172, EC 1.2.1.10, 1.2.1.57)
- Butanal + CoA + NADP+ <=> Butanoyl-CoA + NADPH + H+ (R01173, EC 1.2.1.57)
- Butanoyl-CoA + Orthophosphate <=> CoA + Butanoylphosphate (R01174, EC 2.3.1.19)
- ATP + Butanoic acid + CoA <=> AMP + Diphosphate + Butanoyl-CoA (R01176, EC 6.2.1.2)
- Acetyl-CoA + Butanoyl-CoA <=> CoA + 3-Oxohexanoyl-CoA (R01177, EC 2.3.1.16, 2.3.1.9)
- 3-Ethylmalate + CoA <=> Butanoyl-CoA + H2O + Glyoxylate (R01180, EC 2.3.3.7)
- 2 Reduced ferredoxin + Acetyl-CoA + CO2 + 2 H+ <=> 2 Oxidized ferredoxin + Pyruvate + CoA (R01196, EC 1.2.7.1, 1.2.7.11)
- 2 Reduced ferredoxin + Succinyl-CoA + CO2 + 2 H+ <=> 2 Oxidized ferredoxin + 2-Oxoglutarate + CoA (R01197, EC 1.2.7.11, 1.2.7.3)
- 2 Oxidized ferredoxin + 2-Oxobutanoate + CoA <=> 2 Reduced ferredoxin + Propanoyl-CoA + CO2 + 2 H+ (R01199, EC 1.2.7.1)
- Acetyl-CoA + D-Glucosamine <=> CoA + N-Acetyl-D-glucosamine (R01204, EC 2.3.1.3)
- 3-Methyl-2-oxobutanoic acid + CoA + NAD+ <=> 2-Methylpropanoyl-CoA + CO2 + NADH + H+ (R01210, EC 1.2.1.25)
- alpha-Isopropylmalate + CoA <=> Acetyl-CoA + 3-Methyl-2-oxobutanoic acid + H2O (R01213, EC 2.3.3.13)
- ATP + (S)-Malate + CoA <=> ADP + Orthophosphate + L-Malyl-CoA (R01256, EC 6.2.1.9)
- Palmitoyl-CoA + H2O <=> CoA + Hexadecanoic acid (R01274, EC 3.1.2.2, 3.1.2.20)
- Hexadecanal + CoA + NAD+ <=> Palmitoyl-CoA + NADH + H+ (R01277, EC 1.2.1.42)
- ATP + Hexadecanoic acid + CoA <=> AMP + Palmitoyl-CoA + Diphosphate (R01280, EC 6.2.1.3)
- Palmitoyl-CoA + L-Serine <=> 3-Dehydrosphinganine + CoA + CO2 (R01281, EC 2.3.1.50)
- ATP + 4-Hydroxybenzoate + CoA <=> AMP + Diphosphate + 4-Hydroxybenzoyl-CoA (R01300, EC 6.2.1.27)
- 4-Hydroxybenzoyl-CoA + H2O <=> 4-Hydroxybenzoate + CoA (R01301, EC 3.1.2.23)
- Acyl-CoA + 1-Acyl-sn-glycero-3-phosphocholine <=> CoA + Phosphatidylcholine (R01318, EC 2.3.1.23)
- Acyl-CoA + 2-Acyl-sn-glycero-3-phosphocholine <=> CoA + Phosphatidylcholine (R01319, EC 2.3.1.62)
- ATP + Citrate + CoA <=> ADP + Orthophosphate + (3S)-Citryl-CoA (R01322, EC 6.2.1.18)
- ATP + Acetoacetate + CoA <=> AMP + Diphosphate + Acetoacetyl-CoA (R01357, EC 6.2.1.16)
- Acetoacetyl-CoA + H2O <=> Acetoacetate + CoA (R01358, EC 3.1.2.11)
- Acyl-CoA + 2-Acylglycerol <=> CoA + Diacylglycerol (R01368, EC 2.3.1.22)
- ATP + Benzoate + CoA <=> AMP + Diphosphate + Benzoyl-CoA (R01422, EC 6.2.1.25)
- Acyl-CoA + Cholesterol <=> CoA + Cholesterol ester (R01461, EC 2.3.1.26)
- Acyl-CoA + Sphingosine <=> CoA + N-Acylsphingosine (R01496, EC 2.3.1.24, 2.3.1.291)
- Acetyl-CoA + Maltose <=> CoA + Acetyl-maltose (R01556, EC 2.3.1.79)
- ATP + Oxalate + CoA <=> AMP + Diphosphate + Oxalyl-CoA (R01558, EC 6.2.1.8)
- ATP + Arachidonate + CoA <=> AMP + Diphosphate + Arachidonyl-CoA (R01598, EC 6.2.1.15)
- p-Coumaroyl-CoA + 3 Malonyl-CoA <=> Naringenin chalcone + 4 CoA + 3 CO2 (R01613, EC 2.3.1.74)
- 3 Malonyl-CoA + p-Coumaroyl-CoA <=> 4 CoA + Resveratrol + 4 CO2 (R01614, EC 2.3.1.95)
- 4-Hydroxycinnamyl aldehyde + CoA + NADP+ <=> p-Coumaroyl-CoA + NADPH + H+ (R01615, EC 1.2.1.44)
- ATP + 4-Coumarate + CoA <=> AMP + Diphosphate + p-Coumaroyl-CoA (R01616, EC 6.2.1.12)
- p-Coumaroyl-CoA + Agmatine <=> p-Coumaroylagmatine + CoA (R01617, EC 2.3.1.64)
- Acetyl-CoA + Acyl-carrier protein <=> CoA + Acetyl-[acyl-carrier protein] (R01624, EC 2.3.1.38, 2.3.1.85)
- CoA + Apo-[acyl-carrier protein] <=> Adenosine 3',5'-bisphosphate + Acyl-carrier protein (R01625, EC 2.7.8.7, 2.7.8.-)
- Malonyl-CoA + Acyl-carrier protein <=> CoA + Malonyl-[acyl-carrier protein] (R01626, EC 2.3.1.39, 2.3.1.85)
- 4-Methyl-2-oxopentanoate + CoA + NAD+ <=> 3-Methylbutanoyl-CoA + CO2 + NADH + H+ (R01651, EC 1.2.1.25)
- Acetyl-CoA + L-Homoserine <=> CoA + O-Acetyl-L-homoserine (R01776, EC 2.3.1.31)
- Succinyl-CoA + L-Homoserine <=> CoA + O-Succinyl-L-homoserine (R01777, EC 2.3.1.46)
- Arachidonyl-CoA + CDP-acylglycerol <=> CoA + CDP-diacylglycerol (R01798)
- Acetyl-CoA + N-Acetylneuraminate <=> CoA + N-Acetyl-4-O-acetylneuraminate (R01806, EC 2.3.1.44)
- Acetyl-CoA + Hydrogen sulfide <=> CoA + Thioacetate (R01850, EC 2.3.1.10)
- Acetyl-CoA + Kanamycin B <=> CoA + N6'-Acetylkanamycin-B (R01889, EC 2.3.1.82)
- Palmitoyl-CoA + L-Carnitine <=> CoA + L-Palmitoylcarnitine (R01923, EC 2.3.1.21)
- 2-Oxoadipate + CoA + NAD+ <=> Glutaryl-CoA + CO2 + NADH + H+ (R01933, EC 1.2.1.-)
- Caffeic aldehyde + CoA + NADP+ <=> Caffeoyl-CoA + NADPH + H+ (R01941, EC 1.2.1.44)
- ATP + Caffeate + CoA <=> AMP + Diphosphate + Caffeoyl-CoA (R01943, EC 6.2.1.12)
- Caffeoyl-CoA + Putrescine <=> CoA + N-Caffeoylputrescine (R01944, EC 2.3.1.138)
- Caffeoyl-CoA + Quinate <=> CoA + Chlorogenate (R01945, EC 2.3.1.133, 2.3.1.99)
- Caffeoyl-CoA + Isocitrate <=> CoA + 2-Caffeoylisocitrate (R01946, EC 2.3.1.126)
- Palmitoyl-CoA + Glycoprotein <=> CoA + N-Palmitoylglycoprotein (R01952)
- (S)-3-Hydroxy-3-methylglutaryl-CoA + CoA <=> Acetyl-CoA + H2O + Acetoacetyl-CoA (R01978, EC 2.3.3.10)
- Acyl-CoA + Long-chain alcohol <=> CoA + Long-chain alcohol wax ester (R01999, EC 2.3.1.75)
- Acetyl-CoA + D-Glucosamine 6-phosphate <=> CoA + N-Acetyl-D-glucosamine 6-phosphate (R02058, EC 2.3.1.4)
- (R)-Mevalonate + CoA + 2 NAD+ <=> (S)-3-Hydroxy-3-methylglutaryl-CoA + 2 NADH + 2 H+ (R02081, EC 1.1.1.88)
- (R)-Mevalonate + CoA + 2 NADP+ <=> (S)-3-Hydroxy-3-methylglutaryl-CoA + 2 NADPH + 2 H+ (R02082, EC 1.1.1.34)
- (S)-3-Hydroxy-3-methylglutaryl-CoA + H2O <=> CoA + 3-Hydroxy-3-methylglutarate (R02083, EC 3.1.2.5)
- Palmitoyl-CoA + Dolichol <=> CoA + Dolichyl palmitate (R02138, EC 2.3.1.123)
- Histamine + Acetyl-CoA <=> 4-(beta-Acetylaminoethyl)imidazole + CoA (R02152, EC 2.3.1.-)
- Acetyl-CoA + D-Amino acid <=> CoA + N-Acetyl-D-amino acid (R02191, EC 2.3.1.36)
- Coniferyl aldehyde + CoA + NADP+ <=> Feruloyl-CoA + NADPH + H+ (R02193, EC 1.2.1.44)
- ATP + Ferulate + CoA <=> AMP + Diphosphate + Feruloyl-CoA (R02194, EC 6.2.1.12)
- Feruloyl-CoA + Quinate <=> CoA + 5-O-Feruloylquinic acid (R02195, EC 2.3.1.99)
- Sinapoyl aldehyde + CoA + NADP+ <=> Sinapoyl-CoA + NADPH + H+ (R02220, EC 1.2.1.44)
- ATP + Sinapate + CoA <=> AMP + Diphosphate + Sinapoyl-CoA (R02221, EC 6.2.1.12)
- Stearoyl-CoA + Malonyl-CoA + 2 NADPH + 2 H+ <=> Eicosanoyl-CoA + CO2 + 2 NADP+ + CoA + H2O (R02224)
- Phosphatidate + CoA <=> 1-Acyl-sn-glycerol 3-phosphate + Acyl-CoA (R02241, EC 2.3.1.51)
- Acyl-CoA + 2-Acyl-sn-glycerol 3-phosphate <=> CoA + Phosphatidate (R02242, EC 2.3.1.52)
- Triacylglycerol + CoA <=> 1,2-Diacyl-sn-glycerol + Acyl-CoA (R02251, EC 2.3.1.20)
- ATP + trans-Cinnamate + CoA <=> AMP + Diphosphate + Cinnamoyl-CoA (R02255, EC 6.2.1.12)
- Acyl-CoA + Retinol <=> CoA + Retinyl ester (R02366, EC 2.3.1.76)
- Palmitoyl-CoA + Retinol <=> CoA + Retinyl palmitate (R02367, EC 2.3.1.76)
- Palmitoyl-CoA + Ecdysone <=> CoA + Ecdysone palmitate (R02375, EC 2.3.1.139)
- Feruloyl-CoA + Tyramine <=> CoA + N-Feruloyltyramine (R02385, EC 2.3.1.110)
- Acetyl-CoA + Aniline <=> CoA + Acetanilide (R02387, EC 2.3.1.5)
- Acetyl-CoA + Carnitine <=> CoA + O-Acetylcarnitine (R02396, EC 2.3.1.7)
- ATP + Glutarate + CoA <=> ADP + Orthophosphate + Glutaryl-CoA (R02402, EC 6.2.1.6)
- ATP + Itaconate + CoA <=> ADP + Orthophosphate + Itaconyl-CoA (R02404, EC 6.2.1.5)
- GTP + Itaconate + CoA <=> GDP + Orthophosphate + Itaconyl-CoA (R02405, EC 6.2.1.4)
- ITP + Itaconate + CoA <=> IDP + Orthophosphate + Itaconyl-CoA (R02406, EC 6.2.1.4)
- p-Coumaroyl-CoA + Shikimate <=> CoA + 4-Coumaroylshikimate (R02416, EC 2.3.1.133)
- 3 Malonyl-CoA + Benzoyl-CoA <=> 4 CoA + 2,4,6-Trihydroxybenzophenone + 3 CO2 (R02447, EC 2.3.1.220)
- alpha-Oxo-benzeneacetic acid + CoA + NAD+ <=> Benzoyl-CoA + CO2 + NADH + H+ (R02450, EC 1.2.1.58)
- Benzoyl-CoA + Glycine <=> CoA + Hippurate (R02452, EC 2.3.1.71)
- Benzoyl-CoA + Anthranilate <=> CoA + N-Benzoylanthranilate (R02453, EC 2.3.1.144)
- Acetyl-CoA + D-Tryptophan <=> CoA + N-Acetyl-D-tryptophan (R02481, EC 2.3.1.34)
- Malonyl-CoA + D-Tryptophan <=> CoA + N2-Malonyl-D-tryptophan (R02482, EC 2.3.1.112)
- 3 Malonyl-CoA + Cinnamoyl-CoA <=> 4 CoA + Pinosylvin + 4 CO2 (R02505, EC 2.3.1.146)
- Cinnamaldehyde + CoA + NADP+ <=> Cinnamoyl-CoA + NADPH + H+ (R02506, EC 1.2.1.44)
- ATP + Phenylacetic acid + CoA <=> AMP + Diphosphate + Phenylacetyl-CoA (R02539, EC 6.2.1.30)
- Acyl-CoA + Sphingosyl-phosphocholine <=> CoA + Sphingomyelin (R02543, EC 2.3.1.24)
- Acetyl-CoA + Enzyme N6-(dihydrolipoyl)lysine <=> CoA + [Dihydrolipoyllysine-residue acetyltransferase] S-acetyldihydrolipoyllysine (R02569, EC 2.3.1.12)
- Succinyl-CoA + Enzyme N6-(dihydrolipoyl)lysine <=> CoA + [Dihydrolipoyllysine-residue succinyltransferase] S-succinyldihydrolipoyllysine (R02570, EC 2.3.1.61)
- Glutaryl-CoA + Enzyme N6-(dihydrolipoyl)lysine <=> CoA + [Dihydrolipoyllysine-residue succinyltransferase] S-glutaryldihydrolipoyllysine (R02571, EC 2.3.1.61)
- Phenylacetyl-CoA + L-Glutamine <=> CoA + Phenylacetylglutamine (R02576, EC 2.3.1.14)
- Acetyl-CoA + beta-D-Galactoside <=> CoA + 6-Acetyl-beta-D-galactoside (R02616, EC 2.3.1.18)
- 2,3-Dehydroacyl-CoA + sn-Glycerol 3-phosphate <=> CoA + 1-Acyl-sn-glycerol 3-phosphate (R02617, EC 2.3.1.15)
- Long-chain aldehyde + CoA + NADP+ <=> Long-chain acyl-CoA + NADPH + H+ (R02620, EC 1.2.1.50, 1.2.1.-)
- 2-Methylpropanoyl-CoA + Enzyme N6-(dihydrolipoyl)lysine <=> CoA + [Dihydrolipoyllysine-residue (2-methylpropanoyl)transferase] S-(2-methylpropanoyl)dihydrolipoyllysine (R02662, EC 2.3.1.168)
- 2,3-Dehydroacyl-CoA + 1,2-Diacyl-sn-glycerol <=> CoA + Triacylglycerol (R02694, EC 2.3.1.20)
- ATP + 4-Hydroxyphenylacetate + CoA <=> AMP + Diphosphate + 4-Hydroxyphenylacetyl-CoA (R02699, EC 6.2.1.-)
- 2,3-Dehydroacyl-CoA + 1-Acyl-sn-glycerol 3-phosphate <=> CoA + Phosphatidate (R02760, EC 2.3.1.51)
- (S)-Methylmalonyl-CoA + H2O <=> Methylmalonate + CoA (R02764, EC 3.1.2.17)
- dTDP-4-acetamido-4,6-dideoxy-D-glucose + 2-Oxoglutarate + CoA <=> dTDP-4-oxo-6-deoxy-D-glucose + L-Glutamate + Acetyl-CoA (R02772, EC 2.6.1.33)
- ATP + Cholic acid + CoA <=> AMP + Diphosphate + Choloyl-CoA (R02794, EC 6.2.1.7)
- Acetyl-CoA + Cortisol <=> CoA + Cortisol 21-acetate (R02837, EC 2.3.1.27)
- Sinapoyl-CoA + D-Glucarate <=> CoA + O-Sinapoylglucarate (R02899, EC 2.3.1.131)
- Acetyl-CoA + Serotonin <=> CoA + N-Acetylserotonin (R02911, EC 2.3.1.87)
- ATP + 2-Furoate + CoA <=> AMP + Diphosphate + 2-Furoyl-CoA (R02986, EC 6.2.1.31)
- Acetyl-CoA + Monoterpenol <=> CoA + Monoterpenol acetate ester (R03017, EC 2.3.1.69)
- 3-Propylmalate + CoA <=> Pentanoyl-CoA + H2O + Glyoxylate (R03040, EC 2.3.3.12)
- Acetyl-CoA + Gentamicin C1a <=> CoA + N2'-Acetylgentamicin C1a (R03056, EC 2.3.1.59)
- Cephalosporin C + CoA <=> Deacetylcephalosporin C + Acetyl-CoA (R03064, EC 2.3.1.175)
- Acetyl-CoA + Chloramphenicol <=> CoA + Chloramphenicol 3-acetate (R03065, EC 2.3.1.28)
- Acyl-CoA + 1-(1-Alkenyl)-sn-glycero-3-phosphocholine <=> CoA + Plasmenylcholine (R03109, EC 2.3.1.25)
- 3-Hydroxypropionyl-CoA + Orthophosphate + ADP <=> 3-Hydroxypropanoate + CoA + ATP (R03157, EC 6.2.1.-)
- 3-Hydroxypropanoate + CoA <=> 3-Hydroxypropionyl-CoA + H2O (R03158, EC 3.1.2.4)
- Acetyl-CoA + N6-Hydroxy-L-lysine <=> CoA + N6-Acetyl-N6-hydroxy-L-lysine (R03168, EC 2.3.1.102)
- (S)-3-Methyl-2-oxopentanoic acid + CoA + NAD+ <=> (S)-2-Methylbutanoyl-CoA + CO2 + NADH + H+ (R03171, EC 1.2.1.25)
- (S)-2-Methylbutanoyl-CoA + Enzyme N6-(dihydrolipoyl)lysine <=> CoA + [Dihydrolipoyllysine-residue (2-methylpropanoyl)transferase] S-(2-methylbutanoyl)dihydrolipoyllysine (R03174, EC 2.3.1.168)
- ATP + Pimelate + CoA <=> AMP + Diphosphate + Pimeloyl-CoA (R03209, EC 6.2.1.14)
- Pimeloyl-CoA + L-Alanine <=> 8-Amino-7-oxononanoate + CoA + CO2 (R03210, EC 2.3.1.47)
- Acetyl-CoA + Deacetylvindoline <=> CoA + Vindoline (R03230, EC 2.3.1.107)
- 3-Hydroxy-2-methylpropanoyl-CoA + H2O <=> 3-Hydroxy-2-methylpropanoate + CoA (R03352, EC 3.1.2.4)
- Caffeoyl-CoA + (R)-3-(3,4-Dihydroxyphenyl)lactate <=> CoA + Rosmarinate (R03374, EC 2.3.1.140)
- (S)-Methylmalonate semialdehyde + CoA + NAD+ <=> (R)-Methylmalonyl-CoA + NADH + H+ (R03381, EC 1.2.1.-)
- Methylmalonate + CoA + ATP <=> (R)-Methylmalonyl-CoA + AMP + Diphosphate (R03383, EC 6.2.1.-)
- Acetyl-CoA + 1-Organyl-2-lyso-sn-glycero-3-phosphocholine <=> CoA + 2-Acetyl-1-alkyl-sn-glycero-3-phosphocholine (R03437, EC 2.3.1.67)
- Acyl-CoA + 1-Organyl-2-lyso-sn-glycero-3-phosphocholine <=> CoA + 1-Radyl-2-acyl-sn-glycero-3-phosphocholine (R03438, EC 2.3.1.23, 2.3.1.63)
- Acetyl-CoA + 1-Alkyl-sn-glycero-3-phosphate <=> CoA + 2-Acetyl-1-alkyl-sn-glycero-3-phosphate (R03455, EC 2.3.1.105)
- Acetyl-CoA + Histone-L-lysine <=> CoA + Histone N6-acetyl-L-lysine (R03552, EC 2.3.1.48)
- Acetyl-CoA + Imidazole <=> CoA + N-Acetylimidazole (R03621, EC 2.3.1.2)
- ATP + Phytanate + CoA <=> AMP + Diphosphate + Phytanoyl-CoA (R03631, EC 6.2.1.24)
- Acetyl-CoA + Cysteamine <=> CoA + S-Acetylthioethanolamine (R03668, EC 2.3.1.11)
- Mesaconate + CoA <=> 2-Methylfumaryl-CoA + H2O (R03695)
- Choloyl-CoA + Glycine <=> CoA + Glycocholate (R03718, EC 2.3.1.65)
- Propanoyl-CoA + Choloyl-CoA <=> CoA + 3alpha,7alpha,12alpha-Trihydroxy-5beta-24-oxocholestanoyl-CoA (R03719, EC 2.3.1.176)
- Choloyl-CoA + Taurine <=> CoA + Taurocholate (R03720, EC 2.3.1.65)
- Feruloyl-CoA + D-Galactarate <=> CoA + O-Feruloylgalactarate (R03727, EC 2.3.1.130)
- (2S,3S)-2-Hydroxytridecane-1,2,3-tricarboxylate + CoA <=> Lauroyl-CoA + H2O + Oxaloacetate (R03735, EC 2.3.3.2)
- Acyl-CoA + 1-Acylglycerol <=> CoA + 1,2-Diacyl-sn-glycerol (R03755, EC 2.3.1.22)
- 2,3-Dehydroacyl-CoA + 1-Acylglycerol <=> CoA + 1,2-Diacyl-sn-glycerol (R03756, EC 2.3.1.22)
- Acetyl-CoA + 2-Arylethylamine <=> CoA + N-Acetyl-2-arylethylamine (R03760, EC 2.3.1.87)
- Biotinyl-5'-AMP + CoA <=> AMP + Biotinyl-CoA (R03762, EC 6.2.1.11)
- Acetyl-CoA + Gentamicin C <=> CoA + N3-Acetylgentamicin C (R03767, EC 2.3.1.60, 2.3.1.81)
- Octanoyl-CoA + Acetyl-CoA <=> CoA + 3-Oxodecanoyl-CoA (R03778, EC 2.3.1.16)
- Octanoyl-CoA + L-Carnitine <=> CoA + L-Octanoylcarnitine (R03779, EC 2.3.1.137)
- 2,3-Dehydroacyl-CoA + 2-Acylglycerol <=> CoA + 1,2-Diacyl-sn-glycerol (R03838, EC 2.3.1.22)
- Lauroyl-CoA + Acetyl-CoA <=> CoA + 3-Oxotetradecanoyl-CoA (R03858, EC 2.3.1.16)
- (3S,4S)-3-Hydroxytetradecane-1,3,4-tricarboxylate + CoA <=> Lauroyl-CoA + H2O + 2-Oxoglutarate (R03859, EC 2.3.3.4)
- Sinapoyl-CoA + D-Glucono-1,5-lactone <=> CoA + O-Sinapoylglucarolactone (R03861, EC 2.3.1.132)
- Acetyl-CoA + D-Phenylalanine <=> CoA + N-Acetyl-D-phenylalanine (R03903, EC 2.3.1.36)
- Acetyl-CoA + Alkane-alpha,omega-diamine <=> CoA + N-Acetyldiamine (R03910, EC 2.3.1.57)
- ATP + 4-Chlorobenzoate + CoA <=> AMP + Diphosphate + 4-Chlorobenzoyl-CoA (R03932, EC 6.2.1.33)
- Sinapoyl-CoA + Hydroxymalonate <=> CoA + Sinapoyltartronate (R03965, EC 2.3.1.106)
- Chenodeoxycholate + CoA <=> Chenodeoxycholoyl-CoA + H2O (R03974, EC 3.1.2.27)
- Tetradecanoyl-CoA + Acetyl-CoA <=> CoA + 3-Oxopalmitoyl-CoA (R03991, EC 2.3.1.155, 2.3.1.16)
- Tetradecanoyl-CoA + N-Terminal-glycyl-[protein] <=> CoA + N-Terminal-N-tetradecanoylglycyl-[protein] (R03992, EC 2.3.1.97)
- (E,E)-Piperoyl-CoA + Piperidine <=> CoA + Piperine (R03994, EC 2.3.1.145)
- Palmitoyl-CoA + Mucus glycoprotein <=> CoA + O-Palmitoylglycoprotein (R04021, EC 2.3.1.142)
- Palmitoyl-CoA + Myelin proteolipid <=> CoA + Myelin proteolipid O-palmitoylprotein (R04022, EC 2.3.1.100)
- Acetyl-CoA + Hydroxylaminobenzene <=> CoA + N-(Acetyloxy)benzenamine (R04024, EC 2.3.1.118)
- ATP + 2-Succinylbenzoate + CoA <=> AMP + Diphosphate + 2-Succinylbenzoyl-CoA (R04030, EC 6.2.1.26)
- Malonyl-CoA + 3,4-Dichloroaniline <=> CoA + N-(3,4-Dichlorophenyl)-malonamate (R04050, EC 2.3.1.114)
- 3-Methylbutanoyl-CoA + Enzyme N6-(dihydrolipoyl)lysine <=> CoA + [Dihydrolipoyllysine-residue (2-methylpropanoyl)transferase] S-(3-methylbutanoyl)dihydrolipoyllysine (R04097, EC 2.3.1.168)
- 2-Succinylbenzoyl-CoA <=> 1,4-Dihydroxy-2-naphthoate + CoA (R04150, EC 4.1.3.36)
- ATP + alpha,omega-Dicarboxylic acid + CoA <=> AMP + Diphosphate + omega-Carboxyacyl-CoA (R04157, EC 6.2.1.23)
- Acetyl-CoA + [alpha-Tubulin]-L-lysine <=> CoA + [alpha-Tubulin]-N6-acetyl-L-lysine (R04192, EC 2.3.1.108)
- 2-Methylbut-2-enoyl-CoA + 13-Hydroxylupanine <=> CoA + 13-(2-Methylcrotonoyl)oxylupanine (R04205, EC 2.3.1.93)
- Oxalyl-CoA + L-2,3-Diaminopropanoate <=> CoA + 3-(Carboxycarbonylamino)-L-alanine (R04211, EC 2.3.1.58)
- n (R)-3-Hydroxybutanoyl-CoA <=> Poly-beta-hydroxybutyrate + n CoA (R04254, EC 2.3.1.304)
- Acetyl-CoA + Ribosomal-protein L-alanine <=> CoA + Ribosomal-protein N-acetyl-L-alanine (R04316, EC 2.3.1.266, 2.3.1.267)
- Acetyl-CoA + 2-Deoxystreptamine antibiotic <=> CoA + N3-Acetyl-2-deoxystreptamine antibiotic (R04348, EC 2.3.1.81)
- Malonyl-CoA + Flavonol 3-O-beta-D-glucoside <=> CoA + Flavonol 3-O-(6-O-malonyl-beta-D-glucoside) (R04356, EC 2.3.1.116)
- Acyl-CoA + 1-Alkyl-sn-glycero-3-phosphate <=> CoA + 2-Acyl-1-alkyl-sn-glycero-3-phosphate (R04361, EC 2.3.1.-)
- Acyl-CoA + 1-Alkyl-2-acetyl-sn-glycerol <=> CoA + 1-O-Alkyl-2-acetyl-3-acyl-sn-glycerol (R04363, EC 2.3.1.125)
- 2,3,4,5-Tetrahydrodipicolinate + Acetyl-CoA + H2O <=> N-Acetyl-L-2-amino-6-oxopimelate + CoA (R04364, EC 2.3.1.89, 2.3.1.-)
- Succinyl-CoA + 2,3,4,5-Tetrahydrodipicolinate + H2O <=> CoA + N-Succinyl-2-L-amino-6-oxoheptanedioate (R04365, EC 2.3.1.117)
- Acyl-CoA + 1-(1-Alkenyl)-sn-glycero-3-phosphoethanolamine <=> CoA + O-1-Alk-1-enyl-2-acyl-sn-glycero-3-phosphoethanolamine (R04413, EC 2.3.1.121)
- Acetyl-CoA + Heparan sulfate alpha-D-glucosaminide <=> CoA + Heparan sulfate N-acetyl-alpha-D-glucosaminide (R04466, EC 2.3.1.78)
- Phosphatidylethanolamine + CoA <=> 1-Acyl-sn-glycero-3-phosphoethanolamine + Acyl-CoA (R04480, EC 2.3.1.23)
- Acetyl-CoA + alpha-2,8-Linked polymer of sialic acid <=> CoA + Polysialic acid acetylated at O-7 (R04484, EC 2.3.1.136)
- ATP + 3alpha,7alpha-Dihydroxy-5beta-cholestanate + CoA <=> AMP + Diphosphate + 3alpha,7alpha-Dihydroxy-5beta-cholestanoyl-CoA (R04507, EC 6.2.1.28, 6.2.1.7)
- Propanoyl-CoA + Chenodeoxycholoyl-CoA <=> CoA + 3alpha,7alpha-Dihydroxy-5beta-cholestanoyl-CoA (R04546)
- ATP + 3alpha,7alpha,12alpha-Trihydroxy-5beta-cholestanoate + CoA <=> AMP + Diphosphate + 3alpha,7alpha,12alpha-Trihydroxy-5beta-cholestanoyl-CoA (R04580, EC 6.2.1.7)
